Category: LRRC37A
Organism: Homo sapiens
Source: UniProt family, family

Members (3):
LRRC37A, LRRC37A2, LRRC37A3